Acot8 (Acyl-coenzyme A thioesterase 8, P58137), Mus musculus
============================================================

Lipid metabolism enzyme curated in SwissLipids (SLP:000000534). Curated reactions: 31.

1. H2O + acetyl-CoA => acetate + H+ + CoA (RHEA:20290)
2. propionyl-CoA + H2O => propionate + CoA + H+ (RHEA:40104)
3. butanoyl-CoA + H2O => CoA + H+ + butyrate (RHEA:40112)
4. hexanoyl-CoA + H2O => CoA + hexanoate + H+ (RHEA:40116)
5. octanoyl-CoA + H2O => H+ + CoA + octanoate (RHEA:30144)
6. H2O + decanoyl-CoA => decanoate + H+ + CoA (RHEA:40060)
7. H2O + dodecanoyl-CoA => CoA + H+ + dodecanoate (RHEA:30136)
8. tetradecanoyl-CoA + H2O => CoA + H+ + tetradecanoate (RHEA:40120)
9. hexadecanoyl-CoA + H2O => CoA + hexadecanoate + H+ (RHEA:16646)
10. H2O + (9Z)-hexadecenoyl-CoA => CoA + (9Z)-hexadecenoate + H+ (RHEA:40132)
11. H2O + (9Z)-tetradecenoyl-CoA => (9Z)-tetradecenoate + CoA + H+ (RHEA:40136)
12. H2O + octadecanoyl-CoA => CoA + octadecanoate + H+ (RHEA:30140)
13. (9Z)-octadecenoyl-CoA + H2O => H+ + (9Z)-octadecenoate + CoA (RHEA:40140)
14. (9Z,12Z)-octadecadienoyl-CoA + H2O => CoA + H+ + (9Z,12Z)-octadecadienoate (RHEA:40144)
15. eicosanoyl-CoA + H2O => CoA + H+ + eicosanoate (RHEA:40148)
16. (5Z,8Z,11Z,14Z)-eicosatetraenoyl-CoA + H2O => CoA + (5Z,8Z,11Z,14Z)-eicosatetraenoate + H+ (RHEA:40152)
17. H2O + choloyl-CoA => cholate + H+ + CoA (RHEA:14542)
18. chenodeoxycholoyl-CoA + H2O => chenodeoxycholate + H+ + CoA (RHEA:31512)
19. (S)-3-hydroxy-3-methylglutaryl-CoA + H2O => H+ + 3-hydroxy-3-methylglutarate + CoA (RHEA:16306)
20. acetoacetyl-CoA + H2O => CoA + acetoacetate + H+ (RHEA:15674)
21. 4,8-dimethylnonanoyl-CoA + H2O => CoA + H+ + 4,8-dimethylnonanoate (RHEA:40224)
22. malonyl-CoA + H2O => CoA + H+ + malonate (RHEA:40220)
23. H2O + succinyl-CoA => CoA + succinate + H+ (RHEA:11517)
24. glutaryl-CoA + H2O => CoA + H+ + glutarate (RHEA:40576)
25. hexanedioyl-CoA + H2O => CoA + hexanedioate + H+ (RHEA:40584)
26. octanedioyl-CoA + H2O => H+ + octanedioate + CoA (RHEA:40588)
27. Decanedioyl-CoA + H2O => CoA + H+ + decanedioate (RHEA:40592)
28. Dodecanedioyl-CoA + H2O => H+ + dodecanedioate(2-) + CoA (RHEA:40596)
29. H2O + prostaglandin F2alpha-CoA => CoA + H(+) + prostaglandin F2alpha (RHEA:59949)
30. 2-methyloctadecanoyl-CoA + H2O => 2-methyloctadecanoate + CoA + H(+) (RHEA:59941)
31. 3alpha,7alpha,12alpha-trihydroxy-5beta-cholestan-26-oyl-CoA + H2O => 3alpha,7alpha,12alpha-trihydroxy-5beta-cholestan-26-oate + CoA + H(+) (RHEA:59937)